Compound: Triostin A
KEGG compound C15721

[Properties]
Formula: C50H62N12O12S2
Exact mass: 1086.4052
Mol weight: 1087.23
Sequence: 0 QA  1 D-Ser  2 Ala  3 Cys  4 Val  (Dimer)
Type: NRP
Organism: Streptomyces triostinicus
Gene: 0 TrsI [UP:Q5PT48]; 1-2 TrsII [UP:Q5PT49]; 3 TrsIII [UP:Q5PT47]; 4 TrsIV

[Comment]
3 Cys is modified by N-methyl. (i.e. N-Methylcysteine, MeCys)
4 Val is modified by N-methyl. (i.e. N-Methylvaline, MeVal)

[Cross-references]
CAS: 13758-27-5
PubChem: 47205047
ChEBI: 80051
KNApSAcK: C00018695
J-GLOBAL: J149.854A
